Pathway figure: Betaine Supplementation Causes an Increase in Fatty Acid Oxidation and Carbohydrate Metabolism in Livers of Mice Fed a High-Fat Diet: A Proteomic Analysis
Paper: Betaine Supplementation Causes an Increase in Fatty Acid Oxidation and Carbohydrate Metabolism in Livers of Mice Fed a High-Fat Diet: A Proteomic Analysis. Caiyun Fan, et al. Foods. 2022 Mar;11(6):881. PMC8949908, F5
Possible Homo sapiens genes, matched automatically to the figure's text: CNPY2, ECHDC3, NEB, SERPINC1, ACOX1, SUB1, ACADM, EEF1B2, HYOU1, HIBADH, TIMM13, PMM2, PDIA6, HADHA, RPE, CHD6, UROC1, LGALS3BP, SARDH, HOGA1, CASP8AP2, GAPDH, CALM3, SYNCRIP, GSTP1, AGMAT, GSTM1, CHCHD3, BAAT, RP6, NHP2, NOP58, PCBP1, HMGN1, APOA2
Possible Mus musculus genes, matched automatically to the figure's text: Cnpy2, Echdc3, Neb, Serpinc1, Acox1, Sub1, Ea2, Acadm, Eef1b2, Hbb-b2, Hba-a2, Hyou1, Hibadh, Timm13, Pmm2, Pdia6, Hadha, Rpe, Chd6, Uroc1, Lgals3bp, Sardh, Hoga1, Casp8ap2, Gapdh, Pid2, Calm3, Syncrip, Gstp1, Agmat, Gstm1, Gsta, Chchd3, Baat, Nhp2, Nop58, Pcbp1, Hmgn1, Apoa2

Caption: The signaling pathway of betaine affecting the liver protein profile of mice on an HF diet analyzed by the STRING database. Green lines: curated databases, purple lines: experimentally determined, yellow lines: textmining.
